Ortholog: O18-antigen biosynthesis alpha-1,3-galactosyltransferase
KEGG ortholog K23102
Symbol: wekW
EC: 2.4.1.-

## Pathways
O-Antigen repeat unit biosynthesis (map00542)

## Functional classification
KEGG Orthology (KO) > Brite Hierarchies > Protein families: metabolism > Lipopolysaccharide biosynthesis proteins
Lipopolysaccharide biosynthesis proteins > O-antigen repeat unit

## Cross-references
COG: COG0438
CAZy: GT4

## References
Li D et al. A multiplex PCR method to detect 14 Escherichia coli serogroups associated with urinary tract infections. J Microbiol Methods 82:71-7 (2010) doi:10.1016/j.mimet.2010.04.008
